Reaction: sphing-4-enine 1-phosphate = phosphoethanolamine + Hexadecenal
Not balanced or not checked.

The same reaction in each source database:
- BiGG: Ethanolamine phosphate C2H7NO4P + Hexadecenal = Sphingosine 1-phosphate

Names: Sphingosine 1-phosphate aldolase

Source identifiers: BiGG SGPL13
MetaNetX MNXR146423
